# Fumiquinazoline A + Oxygen <=> Fumiquinazoline C + Hydrogen peroxide
KEGG reaction R12420

Equation:
Fumiquinazoline A + Oxygen <=> Fumiquinazoline C + Hydrogen peroxide

Compounds:
  Oxygen (C00007, O2)
  Hydrogen peroxide (C00027, H2O2)
  Fumiquinazoline A (C22147, C24H23N5O4)
  Fumiquinazoline C (C22148, C24H21N5O4)

Pathways:
  Biosynthesis of various other secondary metabolites (map00997)
  Metabolic pathways (map01100)
  Biosynthesis of secondary metabolites (map01110)

Modules:
  Fumiquinazoline biosynthesis, tryptophan + alanine + anthranilate => fumiquinazoline (M00901)

Enzymes:
  (EC 1.5.3.-)

Orthologs:
  fumiquinazoline A oxidase (FMQD, K23668)

Comment:
  fumiquinazoline A oxidase
